Organism: Escherichia coli K-12
Assembly: Heterodimer

Components:
- crr (PTS system glucose-specific EIIA component, UniProt P69783), 1 copy
- ptsG (PTS system glucose-specific EIICB component, UniProt P69786), 1 copy

Ligands: D-Glucose (CHEBI:17634)
EC: 2.7.1.199
Rhea reactions: RHEA:33367
PDB structures: 1O2F
Evidence: physical interaction evidence used in manual assertion (ECO:0000353); intact:EBI-903826
References: PMID 23985145, PMID 12716891, PMID 16339738, PMID 3129430

Complex: Glucose-specific enzyme II complex
Complex Portal accession: CPX-5943
Also called: Glucose PTS permease complex; Glucose permease complex; PTS system glucose-specific EII complex; IIGlc/IIIGlc complex

Involved in the transport of glucose across the cell membrane as part of the phosphoenolpyruvate:sugar phosphotransferase system (PTS). A phosphoryl group is transferred from hpr (P0AA04) to ptsG (IIAGlc) and thence from IIAGlc to the C-terminal cytoplasmic domain of the glucose transporter crr/IICBGlc

Properties: The bacterial phosphoenolpyruvate:sugar phosphotransferase system (PTS) couples a phosphorylation cascade to active sugar translocation across the membrane. The first two steps of the PTS involve autophosphorylation of enzyme I (EI, P08839) by phosphoenolpyruvate and subsequent phosphoryl transfer to a histidine phosphocarrier protein (hpr). The phosphoryl group is transferred from HPr to a sugar-specific permease complex. The EII complexes usually consist of three proteins or protein domains, IIA, IIB and IIC, The IIA and IIB proteins are cytoplasmic phosphoryl carrier proteins or protein domains while the membrane-embedded IIC proteins/domains catalyze sugar phosphorylation concomitantly with sugar uptake into the cytoplasm.

Gene Ontology: transmembrane transporter complex (GO:1902495); phosphoenolpyruvate-dependent sugar phosphotransferase system (GO:0009401); membrane (GO:0016020); protein-N(PI)-phosphohistidine-glucose phosphotransferase system transporter activity (GO:0022855); protein-phosphocysteine-glucose phosphotransferase system transporter activity (GO:0090564); glucose binding (GO:0005536)